Pathway figure: Insulin Resistance, Secretion and Clearance –Taming the Three Effector Encounter of Type 2 Diabetes
Paper: Insulin Resistance, Secretion and Clearance –Taming the Three Effector Encounter of Type 2 Diabetes. Jacob Bar-Tana. Front Endocrinol (Lausanne). 2021;12:741114. PMC8511791, F1
Automatic matches of the figure's words to Homo sapiens gene names (unchecked): ANGPT1, ANGPT2, ANGPT4, AREG, BDNF, CSF1, EFNA1, EFNA2, EFNA3, EFNA4, EFNA5, EGF, EREG, FGF1, FGF10, FGF16, FGF17, FGF18, FGF19, FGF2, FGF20, FGF21, FGF22, FGF23, FGF3, FGF4, FGF5, FGF6, FGF7, FGF8, FGF9, FLT3LG, HGF, IGF1, IGF2, INS, KITLG, NGF, NTF3, NTF4, PDGFA, PDGFB, PDGFC, PDGFD, PGF, TGFA, VEGFA, VEGFB, VEGFC, VEGFD, EPHB2, MAPK1, MAPK3, RPS6KA1, RPS6KA2, RPS6KA3, RPS6KA4, RPS6KA5, RPS6KA6, IARS1, IRS1, IRS2, IRS4, MTOR, RPTOR, AKT1, AKT2, AKT3, MAPKAP1, RICTOR, MLST8, NFKB1, RELA, RELB, REL, NFKB2, CHUK, IKBKB, IKBKG, IKBKE, TBK1

Caption: (A) The classical paradigm of T2D glycemic control maintains a cause-effect relationship between insulin resistance, secretion and clearance. However, the cause-effect paradigm is still unresolved (symbolized by question marks) in terms of molecular modes-of-mediation. The three effectors of T2D are proposed here to be concomitantly driven by an upstream primary hyperactive mTORC1. mTORC1 may be hyper-activated by growth factors (e.g., insulin), nutrients excess (e.g., glucose, leucine), or inflammation (e.g., NFkB/IKK), while being suppressed by metabolic stress. (B) Hyperactive mTORC1 may concomitantly drive peripheral insulin resistance, beta cells insulin hypersecretion and failure, and suppression of hepatic insulin clearance. Thus, hyperactive mTORC1 drives insulin resistance by disrupting the IR-Akt transduction pathway resulting in glycogenolysis, gluconeogenesis, inhibition of glucose uptake and adipose lipolysis. mTORC1 activation by the insulin-IR-Erk transduction pathway allows for sustained activation of mTORC1 by insulin upon disrupting the insulin-IR-Akt transduction pathway. Hyperactivation of beta cells mTORC1 serves as double-edged driver, allowing for insulin hypersecretion, while concomitantly promoting beta cells ER stress and apoptosis. Hepatic hyperactive mTORC1 suppresses hepatic insulin clearance.
